Pathway figure: Significantly up-regulated genes during analysed training periods in Arabian horse blood that belong to the FoxO signalling pathway (KEGG ecb04068)
Paper: Transcriptome profiling of Arabian horse blood during training regimens. Katarzyna Ropka-Molik, et al. BMC Genet. 2017;18:31. PMC5382464, F1
Automatic matches of the figure's words to Homo sapiens gene names (unchecked): SMAD4, SMAD3, SKP2, NLK, MDM2, BNIP3, ATG12, PTEN, INS, INSR, ATM, USP7, CDK2, STAT3, IL7R, EGFR, EGF, SIPA1

Caption: Significantly up-regulated genes during analysed training periods in Arabian horse blood that belong to the FoxO signalling pathway (KEGG ecb04068). Pathway presents the genes identified as differentially expressed (adjusted p-value < 0.05) between the T2 vs. T3 periods (bold highlight) and between T0 vs. T3 (pink highlight)
